Inositol 1,4,5-trisphosphate receptor (Inositol 1,4,5-trisphosphate receptor type 1, ITPR1, UniProt Q14643)

Organism: Homo sapiens

Transport
Calcium: Endoplasmic Reticulum => Cytoplasm; transporter in Endoplasmic Reticulum Membrane

Regulation
Inositol 1,4,5-trisphosphate activates (+) Inositol 1,4,5-trisphosphate receptor

Function
Intracellular channel that mediates calcium release from the endoplasmic reticulum following stimulation by inositol 1,4,5- trisphosphate